Organism: Bos taurus
Type: enzyme
General function: Energy production and conversion
Specific function: Mitochondrial membrane ATP synthase (F(1)F(0) ATP synthase or Complex V) produces ATP from ADP in the presence of a proton gradient across the membrane which is generated by electron transport complexes of the respiratory chain. F-type ATPases consist of two structural domains, F(1) - containing the extramembraneous catalytic core, and F(0) - containing the membrane proton channel, linked together by a central stalk and a peripheral stalk. During catalysis, ATP synthesis in the catalytic domain of F(1) is coupled via a rotary mechanism of the central stalk subunits to proton translocation. Part of the complex F(1) domain and the central stalk which is part of the complex rotary element. The gamma subunit protrudes into the catalytic domain formed of alpha(3)beta(3). Rotation of the central stalk against the surrounding alpha(3)beta(3) subunits leads to hydrolysis of ATP in three separate catalytic sites on the beta subunits.

Associated metabolites:
Hydrogen

Protein: ATP synthase subunit gamma, mitochondrial (gene ATP5C1, UniProt P05631, BMDBP00738)